Text mining of the figure suggests these Homo sapiens genes: CPP, CERT1, SET

Caption: Sphingolipid metabolism and compartmentalization. Three significant mechanisms for ceramide generation are illustrated. Ceramide is synthesized via s “de novo pathway” in the ER from where it is transported to the Golgi bodies through CERT and serves as a substrate for the synthesis of complex glycosphingolipids (GLSL) and sphingomyelin (SM). GLSL and SM are transported to the plasma membrane through vesicular transport. In another mechanism; ceramide can be generated by the action of neutral or acidic SMases (“SMase pathway”) in the plasma membrane. Finally, in the “salvage pathway”, ceramide is synthesized from sphingosine released from the lysosome by the catalytic action of CERS. (SPT, Serine palmitoyltransferase; CERS, Ceramide synthase; CERK, Ceramide kinase; CPP, Ceramide-1-phosphate phosphatase; SMS, Sphingomyelin synthase; SMase, Sphingomyelinase; ACER, ceramidase in Golgi bodies; ASAH, ceramidase in lysosomes; SK, sphingosine kinase; SPP, Sphingosine-1-phosphate phosphatase; SPL, S1P lyase) (Figure is adapted from reference []).
Paper: Targeting the Sphingosine Kinase/Sphingosine-1-Phosphate Signaling Axis in Drug Discovery for Cancer Therapy. Preeti Gupta, et al. Cancers (Basel). 2021 Apr;13(8):1898. PMC8071327, F1
Pathway figure: Sphingolipid metabolism and compartmentalization
